A lipid-related gene of Macaca mulatta (LIPID MAPS Proteome Database).

KEGG pathways: C21-Steroid hormone biosynthesis, progesterone => cortisol/cortisone; Chemical carcinogenesis; Metabolic pathways; Metabolism of xenobiotics by cytochrome P450; Steroid hormone biosynthesis
GO function: 11-beta-hydroxysteroid dehydrogenase [NAD(P)] activity (IEA)
GO process: lung development (IEA)
GO component: membrane (IEA)
Domains: Glucose/ribitol dehydrogenase; NAD(P)-binding domain; Short-chain dehydrogenase/reductase SDR; Short-chain dehydrogenase/reductase, conserved site

The entry described above is HSD11B1, hydroxysteroid (11-beta) dehydrogenase 1 (Macaca mulatta).